Organism: Homo sapiens
Source: DisGeNet, disease

Members (45):
1. ACVR2A, ATM, AXL, BMPR1A, BMPR1B, BRD2, BRD3, BRDT, BRSK1, CTNNB1, DCLK1, EPHA10, EPHA2, EPHA8, EPHB1, EPHB4, ERBB3, ERN1, GRK6, INSR, ITK, JAK3, MAP3K9, MAPK14, MARK1, MINK1, MLH1, MLKL, NRAS, NTRK3, PDGFRB, PRKAA2, PRKD2, ROS1, RPS6KA3, SPEG, STK26, TEX14, TGFBR2, TLK2, TNK2, TRPM7, TRRAP, TTN, WEE2

Category: Gastric Adenocarcinoma